Pathway: galactose metabolism
Organism: Trichoderma reesei (Filamentous fungus) (Hypocrea jecorina)

Class: Carbohydrate metabolism

Member: Galactose-1-phosphate uridylyltransferase, gene gal7, UniProt Q96UI1, EC 2.7.7.12
  alpha-D-galactose 1-phosphate + UDP-alpha-D-glucose = alpha-D-glucose 1-phosphate + UDP-alpha-D-galactose [RHEA:13989]
  Cofactors: Zn(2+)
